Candidate Homo sapiens genes, from OCR of the figure and alias matching: FAS, WDTC1, TRAF3IP2, GLI1, NDUFAB1

Caption: A condensed scheme of glycerol-3-phosphate metabolism in plants. Glycerol is phosphorylated to glycerol-3-phosphate (G3P) by glycerol kinase (GK; GLI1). G3P can also be generated by G3P dehydrogenase (G3Pdh) via the reduction of dihydroxyacetone phosphate (DHAP). DHAP is derived from glycolysis via triosephosphate isomerase (TPI) activity on glyceraldehyde-3-phosphate (Gld-3-P), or from the conversion of glycerol to dihydroxacetone (DHA) by glycerol dehydrogenase (Glydh) followed by phosphorylation of DHA to DHAP by DHA kinase (DHAK). G3Pdh isoforms are present in both the cytosol and the plastids (represented by the oval). GLY1 is one of the two plastidial G3Pdh isoforms that plays an important role in plastidial glycerolipid biosynthesis. In the plastids, G3P is acylated with oleic acid (18:1) by the ACT1-encoded G3P acyltransferase. This ACT1-utilized 18:1 is derived from the stearoyl-acyl carrier protein (ACP)-desaturase (SACPD)-catalyzed desaturation of stearic acid (18:0). The 18:1-ACP generated by SACPD either enters the prokaryotic lipid biosynthetic pathway through acylation of G3P or is exported out (dotted line) of the plastids as a coenzyme A (CoA)-thioester to enter the eukaryotic lipid biosynthetic pathway. Membranous fatty acid desaturases (FAD) catalyze desaturation of FAs present on membranous glycerolipids. Other abbreviations used are: GL, glycerolipid; FAS, fatty acid synthase; ACC, acetyl-CoA carboxylase; Lyso-PA, acyl-G3P; PA, phosphatidic acid; PG, phosphatidylglycerol; MGDG, monogalactosyldiacylglycerol; DGDG, digalactosyldiacylglycerol; SL, sulfolipid; DAG, diacylglycerol.
Paper: Glycerol-3-phosphate and systemic immunity. Mihir K. Mandal, et al. Plant Signal Behav. 2011 Nov 1;6(11):1871-1874. PMC3343732, F1
Pathway figure: A condensed scheme of glycerol-3-phosphate metabolism in plants
